Psma7 (MGI:MGI:1347070)
Organism: Mus musculus
Type: Gene Ontology causal activity model

Other statements:
- Psma7 (part of proteasome core complex) [PMID 20498273]